Effects of acetylcholine on smooth muscle cells and ICC-IM via M2/3 receptors
Direct modulation of TRPC ion channels by Gα proteins. Hana Kang, et al. Front Physiol. 2024;15(NA). PMC10880550, F3

The effects of acetylcholine on smooth muscle cells and ICC-IM via M2/3 receptors. GI smooth muscle mainly expresses M2 (80%) and M3 (20%) receptor, and ICC-IM expresses M3 receptor. In case of TRPC channels, smooth muscles mainly express TRPC4 and TRPC6. Both M2/3 receptor are important for TRPC4 function via Gi and Gq proteins, whereas M3 receptor activates TRPC4 and TRPC6 via the Gq-PLC-DAG pathway. M2 receptor alone activates TRPC, but in this case, it also works through Gi-AC-cAMP-PKA as well as Gi protein itself

Automatic matches of the figure's words to Homo sapiens gene names (unchecked): CAMP
